iECP_1309: Cell Envelope Biosynthesis
Organism: Escherichia coli 536
132 reactions and 49 genes.

reaction | equation | compartment | EC | gene rule | PMID
3-oxoacyl-[acyl-carrier-protein] reductase (n-C4:0) | Acetoacetyl-ACP + H+ + Nicotinamide adenine dinucleotide phosphate - reduced <=> (3R)-3-Hydroxyacyl-[acyl-carrier protein] + Nicotinamide adenine dinucleotide phosphate | cytosol | 1.1.1.100 | ECP_1085 | -
3-hydroxyacyl-[acyl-carrier-protein] dehydratase (n-C4:0) | (3R)-3-Hydroxyacyl-[acyl-carrier protein] => But-2-enoyl-[acyl-carrier protein] + H2O | cytosol | 4.2.1.58 | ECP_0959 or ECP_0188 | -
Enoyl-[acyl-carrier-protein] reductase (NADH) (n-C4:0) | But-2-enoyl-[acyl-carrier protein] + H+ + Nicotinamide adenine dinucleotide - reduced => Butyryl-ACP (n-C4:0ACP) + Nicotinamide adenine dinucleotide | cytosol | 2.3.1.- | ECP_1342 | -
3-oxoacyl-[acyl-carrier-protein] synthase (n-C6:0) | Butyryl-ACP (n-C4:0ACP) + H+ + Malonyl-[acyl-carrier protein] => 3-Oxohexanoyl-[acyl-carrier protein] + Acyl carrier protein + CO2 | cytosol | 2.3.1.86 | ECP_1087 or ECP_2362 | -
3-oxoacyl-[acyl-carrier-protein] reductase (n-C6:0) | 3-Oxohexanoyl-[acyl-carrier protein] + H+ + Nicotinamide adenine dinucleotide phosphate - reduced <=> (R)-3-Hydroxyhexanoyl-[acyl-carrier protein] + Nicotinamide adenine dinucleotide phosphate | cytosol | 2.3.1.86, 2.3.1.-, 2.3.1.85, 1.1.1.100 | ECP_1085 | -
3-hydroxyacyl-[acyl-carrier-protein] dehydratase (n-C6:0) | (R)-3-Hydroxyhexanoyl-[acyl-carrier protein] => H2O + Trans-Hex-2-enoyl-[acyl-carrier protein] | cytosol | 2.3.1.85, 4.2.1.58, 2.3.1.86, 4.2.1.59, 2.3.1.- | ECP_0959 or ECP_0188 | -
Enoyl-[acyl-carrier-protein] reductase (NADH) (n-C6:0) | H+ + Nicotinamide adenine dinucleotide - reduced + Trans-Hex-2-enoyl-[acyl-carrier protein] => Hexanoyl-ACP (n-C6:0ACP) + Nicotinamide adenine dinucleotide | cytosol | 2.3.1.- | ECP_1342 | -
3-oxoacyl-[acyl-carrier-protein] synthase (n-C8:0) | H+ + Hexanoyl-ACP (n-C6:0ACP) + Malonyl-[acyl-carrier protein] => 3-Oxooctanoyl-[acyl-carrier protein] + Acyl carrier protein + CO2 | cytosol | 2.3.1.86 | ECP_2362 or ECP_1087 | -
3-oxoacyl-[acyl-carrier-protein] reductase (n-C8:0) | 3-Oxooctanoyl-[acyl-carrier protein] + H+ + Nicotinamide adenine dinucleotide phosphate - reduced <=> (R)-3-Hydroxyoctanoyl-[acyl-carrier protein] + Nicotinamide adenine dinucleotide phosphate | cytosol | 2.3.1.86, 2.3.1.-, 2.3.1.85, 1.1.1.100 | ECP_1085 | -
3-hydroxyacyl-[acyl-carrier-protein] dehydratase (n-C8:0) | (R)-3-Hydroxyoctanoyl-[acyl-carrier protein] => H2O + Trans-Oct-2-enoyl-[acyl-carrier protein] | cytosol | 2.3.1.85, 4.2.1.58, 2.3.1.86, 4.2.1.61, 4.2.1.59, 2.3.1.- | ECP_0959 or ECP_0188 | -
Enoyl-[acyl-carrier-protein] reductase (NADH) (n-C8:0) | H+ + Nicotinamide adenine dinucleotide - reduced + Trans-Oct-2-enoyl-[acyl-carrier protein] => Nicotinamide adenine dinucleotide + Octanoyl-ACP (n-C8:0ACP) | cytosol | 2.3.1.- | ECP_1342 | -
3-oxoacyl-[acyl-carrier-protein] synthase (n-C10:0) | H+ + Malonyl-[acyl-carrier protein] + Octanoyl-ACP (n-C8:0ACP) => 3-Oxodecanoyl-[acyl-carrier protein] + Acyl carrier protein + CO2 | cytosol | 2.3.1.86 | ECP_2362 or ECP_1087 | -
3-oxoacyl-[acyl-carrier-protein] reductase (n-C10:0) | 3-Oxodecanoyl-[acyl-carrier protein] + H+ + Nicotinamide adenine dinucleotide phosphate - reduced <=> (R)-3-Hydroxydecanoyl-[acyl-carrier protein] + Nicotinamide adenine dinucleotide phosphate | cytosol | 2.3.1.86, 2.3.1.-, 2.3.1.85, 1.1.1.100 | ECP_1085 | -
3-hydroxyacyl-[acyl-carrier-protein] dehydratase (n-C10:0) | (R)-3-Hydroxydecanoyl-[acyl-carrier protein] => H2O + Trans-Dec-2-enoyl-[acyl-carrier protein] | cytosol | 2.3.1.85, 4.2.1.58, 4.2.1.60, 2.3.1.86, 4.2.1.61, 4.2.1.59, 2.3.1.- | ECP_0959 or ECP_0188 | -
Enoyl-[acyl-carrier-protein] reductase (NADH) (n-C10:0) | H+ + Nicotinamide adenine dinucleotide - reduced + Trans-Dec-2-enoyl-[acyl-carrier protein] => Decanoyl-ACP (n-C10:0ACP) + Nicotinamide adenine dinucleotide | cytosol | 2.3.1.- | ECP_1342 | -
3-oxoacyl-[acyl-carrier-protein] synthase (n-C12:0) | Decanoyl-ACP (n-C10:0ACP) + H+ + Malonyl-[acyl-carrier protein] => 3-Oxododecanoyl-[acyl-carrier protein] + Acyl carrier protein + CO2 | cytosol | 2.3.1.86 | ECP_1087 or ECP_2362 | -
3-oxoacyl-[acyl-carrier-protein] reductase (n-C12:0) | 3-Oxododecanoyl-[acyl-carrier protein] + H+ + Nicotinamide adenine dinucleotide phosphate - reduced <=> (R)-3-Hydroxydodecanoyl-[acyl-carrier protein] + Nicotinamide adenine dinucleotide phosphate | cytosol | 2.3.1.86, 2.3.1.-, 2.3.1.85, 1.1.1.100 | ECP_1085 | -
3-hydroxyacyl-[acyl-carrier-protein] dehydratase (n-C12:0) | (R)-3-Hydroxydodecanoyl-[acyl-carrier protein] => H2O + Trans-Dodec-2-enoyl-[acyl-carrier protein] | cytosol | 2.3.1.85, 4.2.1.58, 4.2.1.60, 2.3.1.86, 4.2.1.61, 4.2.1.59, 2.3.1.- | ECP_0188 or ECP_0959 | -
Enoyl-[acyl-carrier-protein] reductase (NADH) (n-C12:0) | H+ + Nicotinamide adenine dinucleotide - reduced + Trans-Dodec-2-enoyl-[acyl-carrier protein] => Dodecanoyl-ACP (n-C12:0ACP) + Nicotinamide adenine dinucleotide | cytosol | 2.3.1.- | ECP_1342 | -
3-oxoacyl-[acyl-carrier-protein] synthase (n-C14:0) | Dodecanoyl-ACP (n-C12:0ACP) + H+ + Malonyl-[acyl-carrier protein] => 3-Oxotetradecanoyl-[acyl-carrier protein] + Acyl carrier protein + CO2 | cytosol | 2.3.1.86 | ECP_2362 or ECP_1087 | -
3-oxoacyl-[acyl-carrier-protein] reductase (n-C14:0) | 3-Oxotetradecanoyl-[acyl-carrier protein] + H+ + Nicotinamide adenine dinucleotide phosphate - reduced <=> (R)-3-Hydroxytetradecanoyl-[acyl-carrier protein] + Nicotinamide adenine dinucleotide phosphate | cytosol | 2.3.1.86, 2.3.1.-, 2.3.1.85, 1.1.1.100 | ECP_1085 | -
3-hydroxyacyl-[acyl-carrier-protein] dehydratase (n-C14:0) | (R)-3-Hydroxytetradecanoyl-[acyl-carrier protein] => H2O + Trans-Tetradec-2-enoyl-[acyl-carrier protein] | cytosol | 2.3.1.85, 2.3.1.86, 4.2.1.61, 4.2.1.59, 2.3.1.- | ECP_0959 or ECP_0188 | -
Enoyl-[acyl-carrier-protein] reductase (NADH) (n-C14:0) | H+ + Nicotinamide adenine dinucleotide - reduced + Trans-Tetradec-2-enoyl-[acyl-carrier protein] => Myristoyl-ACP (n-C14:0ACP) + Nicotinamide adenine dinucleotide | cytosol | 2.3.1.- | ECP_1342 | -
3-oxoacyl-[acyl-carrier-protein] synthase (n-C16:0) | H+ + Malonyl-[acyl-carrier protein] + Myristoyl-ACP (n-C14:0ACP) => 3-Oxohexadecanoyl-[acyl-carrier protein] + Acyl carrier protein + CO2 | cytosol | 2.3.1.86 | ECP_2362 or ECP_1087 | -
3-oxoacyl-[acyl-carrier-protein] reductase (n-C16:0) | 3-Oxohexadecanoyl-[acyl-carrier protein] + H+ + Nicotinamide adenine dinucleotide phosphate - reduced <=> R-3-hydroxypalmitoyl-[acyl-carrier protein] + Nicotinamide adenine dinucleotide phosphate | cytosol | 2.3.1.86, 2.3.1.-, 2.3.1.85, 1.1.1.100 | ECP_1085 | -
3-hydroxyacyl-[acyl-carrier-protein] dehydratase (n-C16:0) | R-3-hydroxypalmitoyl-[acyl-carrier protein] => H2O + Trans-Hexadec-2-enoyl-[acyl-carrier protein] | cytosol | 2.3.1.85, 2.3.1.86, 4.2.1.61, 4.2.1.59, 2.3.1.- | ECP_0959 or ECP_0188 | -
Enoyl-[acyl-carrier-protein] reductase (NADH) (n-C16:0) | H+ + Nicotinamide adenine dinucleotide - reduced + Trans-Hexadec-2-enoyl-[acyl-carrier protein] => Nicotinamide adenine dinucleotide + Palmitoyl-ACP (n-C16:0ACP) | cytosol | 1.3.1.9 | ECP_1342 | -
3-oxoacyl-[acyl-carrier-protein] synthase (n-C18:0) | H+ + Malonyl-[acyl-carrier protein] + Palmitoyl-ACP (n-C16:0ACP) => 3-Oxooctadecanoyl-[acyl-carrier protein] + Acyl carrier protein + CO2 | cytosol | 2.3.1.41 | ECP_1087 or ECP_2362 | -
3-oxoacyl-[acyl-carrier-protein] reductase (n-C18:0) | 3-Oxooctadecanoyl-[acyl-carrier protein] + H+ + Nicotinamide adenine dinucleotide phosphate - reduced <=> (R)-3-Hydroxyoctadecanoyl-[acyl-carrier protein] + Nicotinamide adenine dinucleotide phosphate | cytosol | 1.1.1.100 | ECP_1085 | -
3-hydroxyacyl-[acyl-carrier-protein] dehydratase (n-C18:0) | (R)-3-Hydroxyoctadecanoyl-[acyl-carrier protein] => H2O + Trans-octadec-2-enoyl-[acyl-carrier protein] | cytosol | 4.2.1.61, 4.2.1.-, 2.3.1.- | ECP_0959 or ECP_0188 | -
Enoyl-[acyl-carrier-protein] reductase (NADH) (n-C18:0) | H+ + Nicotinamide adenine dinucleotide - reduced + Trans-octadec-2-enoyl-[acyl-carrier protein] => Nicotinamide adenine dinucleotide + Octadecanoyl-ACP (n-C18:0ACP) | cytosol | 1.3.1.9 | ECP_1342 | -
Enoyl-[acyl-carrier-protein] reductase (NADPH) (n-C18:0) | H+ + Nicotinamide adenine dinucleotide phosphate - reduced + Trans-octadec-2-enoyl-[acyl-carrier protein] => Nicotinamide adenine dinucleotide phosphate + Octadecanoyl-ACP (n-C18:0ACP) | cytosol | 1.3.1.10 | ECP_1342 | -
Acyl-[acyl-carrier-protein] synthetase (n-C14:0) | Acyl carrier protein + ATP + Tetradecanoate (n-C14:0) => AMP + Myristoyl-ACP (n-C14:0ACP) + Diphosphate | cytosol | 6.2.1.20 | ECP_2849 and ECP_1086 | -
Fatty-acyl-ACP hydrolase | H2O + Myristoyl-ACP (n-C14:0ACP) => Acyl carrier protein + H+ + Tetradecanoate (n-C14:0) | cytosol | 3.1.2.14 | ECP_0463 | -
Acyl-[acyl-carrier-protein] synthetase  (n-C14:1) | Acyl carrier protein + ATP + Tetradecenoate (n-C14:1) => AMP + Diphosphate + Cis-tetradec-7-enoyl-[acyl-carrier protein] (n-C14:1) | cytosol | 6.2.1.20 | ECP_2849 and ECP_1086 | -
3-oxoacyl-[acyl-carrier-protein] synthase (n-C16:1) | H+ + Malonyl-[acyl-carrier protein] + Cis-tetradec-7-enoyl-[acyl-carrier protein] (n-C14:1) => 3-oxo-cis-palm-9-eoyl-[acyl-carrier protein] + Acyl carrier protein + CO2 | cytosol | 2.3.1.41 | ECP_2362 | -
3-oxoacyl-[acyl-carrier-protein] reductase (n-C16:1) | 3-oxo-cis-palm-9-eoyl-[acyl-carrier protein] + H+ + Nicotinamide adenine dinucleotide phosphate - reduced => (R)-3-hydroxy-cis-palm-9-eoyl-[acyl-carrier protein] + Nicotinamide adenine dinucleotide phosphate | cytosol | 1.1.1.100 | ECP_1085 | -
3-hydroxyacyl-[acyl-carrier-protein] dehydratase (n-C16:1) | (R)-3-hydroxy-cis-palm-9-eoyl-[acyl-carrier protein] => H2O + Trans-3-cis-9-palmitoleoyl-[acyl-carrier protein] | cytosol | 4.2.1.61 | ECP_0188 or ECP_0959 | -
Enoyl-[acyl-carrier-protein] reductase (NADH) (n-C16:1) | H+ + Nicotinamide adenine dinucleotide - reduced + Trans-3-cis-9-palmitoleoyl-[acyl-carrier protein] => Cis-hexadec-9-enoyl-[acyl-carrier protein] (n-C16:1) + Nicotinamide adenine dinucleotide | cytosol | 1.3.1.9 | ECP_1342 | -
3-oxoacyl-[acyl-carrier-protein] synthase (n-C18:1) | H+ + Cis-hexadec-9-enoyl-[acyl-carrier protein] (n-C16:1) + Malonyl-[acyl-carrier protein] => 3-oxo-cis-vacc-11-enoyl-[acyl-carrier protein] + Acyl carrier protein + CO2 | cytosol | 2.3.1.179 | ECP_1087 | -
3-oxoacyl-[acyl-carrier-protein] reductase (n-C18:1) | 3-oxo-cis-vacc-11-enoyl-[acyl-carrier protein] + H+ + Nicotinamide adenine dinucleotide phosphate - reduced => (R)-3-hydroxy-cis-vacc-11-enoyl-[acyl-carrier protein] + Nicotinamide adenine dinucleotide phosphate | cytosol | 1.1.1.100 | ECP_1085 | -
3-hydroxyacyl-[acyl-carrier-protein] dehydratase (n-C18:1) | (R)-3-hydroxy-cis-vacc-11-enoyl-[acyl-carrier protein] => H2O + Trans-3-cis-11-vacceoyl-[acyl-carrier protein] | cytosol | 4.2.1.61 | ECP_0959 or ECP_0188 | -
Enoyl-[acyl-carrier-protein] reductase (NADH) (n-C18:1) | H+ + Nicotinamide adenine dinucleotide - reduced + Trans-3-cis-11-vacceoyl-[acyl-carrier protein] => Nicotinamide adenine dinucleotide + Cis-octadec-11-enoyl-[acyl-carrier protein] (n-C18:1) | cytosol | 1.3.1.9 | ECP_1342 | -
Enoyl-[acyl-carrier-protein] reductase (NADPH) (n-C18:1) | H+ + Nicotinamide adenine dinucleotide phosphate - reduced + Trans-3-cis-11-vacceoyl-[acyl-carrier protein] => Nicotinamide adenine dinucleotide phosphate + Cis-octadec-11-enoyl-[acyl-carrier protein] (n-C18:1) | cytosol | 1.3.1.10 | ECP_1342 | -
Acyl-[acyl-carrier-protein] synthetase  (n-C16:0) | Acyl carrier protein + ATP + Hexadecanoate (n-C16:0) => AMP + Palmitoyl-ACP (n-C16:0ACP) + Diphosphate | cytosol | 6.2.1.20 | ECP_2849 and ECP_1086 | -
Fatty-acyl-ACP hydrolase | H2O + Palmitoyl-ACP (n-C16:0ACP) => Acyl carrier protein + H+ + Hexadecanoate (n-C16:0) | cytosol | 3.1.2.14 | ECP_0463 | -
Acyl-[acyl-carrier-protein] synthetase  (n-C16:1) | Acyl carrier protein + ATP + Hexadecenoate (n-C16:1) => AMP + Cis-hexadec-9-enoyl-[acyl-carrier protein] (n-C16:1) + Diphosphate | cytosol | - | ECP_2849 and ECP_1086 | -
Fatty-acyl-ACP hydrolase | H2O + Cis-hexadec-9-enoyl-[acyl-carrier protein] (n-C16:1) => Acyl carrier protein + H+ + Hexadecenoate (n-C16:1) | cytosol | 3.1.2.14 | ECP_0463 | -
Acyl-[acyl-carrier-protein] synthetase  (n-C18:1) | Acyl carrier protein + ATP + Octadecenoate (n-C18:1) => AMP + Cis-octadec-11-enoyl-[acyl-carrier protein] (n-C18:1) + Diphosphate | cytosol | - | ECP_2849 and ECP_1086 | -
Acyl-[acyl-carrier-protein] synthetase  (n-C18:0) | Acyl carrier protein + ATP + Octadecanoate (n-C18:0) => AMP + Octadecanoyl-ACP (n-C18:0ACP) + Diphosphate | cytosol | 6.2.1.20 | ECP_2849 and ECP_1086 | -
Acyl-[acyl-carrier-protein] synthetase  (n-C12:0) | Acyl carrier protein + ATP + Dodecanoate (n-C12:0) => AMP + Dodecanoyl-ACP (n-C12:0ACP) + Diphosphate | cytosol | 6.2.1. | ECP_2849 and ECP_1086 | -
Fatty-acyl-ACP hydrolase | Dodecanoyl-ACP (n-C12:0ACP) + H2O => Acyl carrier protein + Dodecanoate (n-C12:0) + H+ | cytosol | 3.1.2.21 | ECP_0463 | -
Acyl-[acyl-carrier-protein] synthetase  (n-C10:0) | Acyl carrier protein + ATP + Decanoate (n-C10:0) => AMP + Decanoyl-ACP (n-C10:0ACP) + Diphosphate | cytosol | 6.2.1.20 | ECP_2849 and ECP_1086 | -
Fatty-acyl-ACP hydrolase | Decanoyl-ACP (n-C10:0ACP) + H2O => Acyl carrier protein + Decanoate (n-C10:0) + H+ | cytosol | 3.1.2.21 | ECP_0463 | -
Acyl-[acyl-carrier-protein] synthetase  (n-C8:0) | Acyl carrier protein + ATP + Octanoate (n-C8:0) => AMP + Octanoyl-ACP (n-C8:0ACP) + Diphosphate | cytosol | 6.2.1. | ECP_2849 and ECP_1086 | -
Fatty-acyl-ACP hydrolase | H2O + Octanoyl-ACP (n-C8:0ACP) => Acyl carrier protein + H+ + Octanoate (n-C8:0) | cytosol | 3.1.2.21 | ECP_0463 | -
Enoyl-[acyl-carrier-protein] reductase (NADPH) (n-C16:1) | H+ + Nicotinamide adenine dinucleotide phosphate - reduced + Trans-3-cis-9-palmitoleoyl-[acyl-carrier protein] => Cis-hexadec-9-enoyl-[acyl-carrier protein] (n-C16:1) + Nicotinamide adenine dinucleotide phosphate | cytosol | 1.3.1.10 | ECP_1342 | -
Fatty-acyl-ACP hydrolase | H2O + Cis-tetradec-7-enoyl-[acyl-carrier protein] (n-C14:1) => Acyl carrier protein + H+ + Tetradecenoate (n-C14:1) | cytosol | 3.1.2.14 | ECP_0463 | -
Enoyl-[acyl-carrier-protein] reductase (NADPH) (n-C16:0) | H+ + Nicotinamide adenine dinucleotide phosphate - reduced + Trans-Hexadec-2-enoyl-[acyl-carrier protein] => Nicotinamide adenine dinucleotide phosphate + Palmitoyl-ACP (n-C16:0ACP) | cytosol | 1.3.1.10 | ECP_1342 | -
Enoyl-[acyl-carrier-protein] reductase (NADPH) (n-C14:0) | H+ + Nicotinamide adenine dinucleotide phosphate - reduced + Trans-Tetradec-2-enoyl-[acyl-carrier protein] => Myristoyl-ACP (n-C14:0ACP) + Nicotinamide adenine dinucleotide phosphate | cytosol | 2.3.1.86 | ECP_1342 | -
Enoyl-[acyl-carrier-protein] reductase (NADPH) (n-C12:0) | H+ + Nicotinamide adenine dinucleotide phosphate - reduced + Trans-Dodec-2-enoyl-[acyl-carrier protein] => Dodecanoyl-ACP (n-C12:0ACP) + Nicotinamide adenine dinucleotide phosphate | cytosol | 2.3.1.86 | ECP_1342 | -
Enoyl-[acyl-carrier-protein] reductase (NADPH) (n-C10:0) | H+ + Nicotinamide adenine dinucleotide phosphate - reduced + Trans-Dec-2-enoyl-[acyl-carrier protein] => Decanoyl-ACP (n-C10:0ACP) + Nicotinamide adenine dinucleotide phosphate | cytosol | 2.3.1.86 | ECP_1342 | -
Trans-2-decenoyl-ACP isomerase | Trans-Dec-2-enoyl-[acyl-carrier protein] <=> Cis-dec-3-enoyl-[acyl-carrier protein] (n-C10:1) | cytosol | - | ECP_0959 | -
3-oxoacyl-[acyl-carrier-protein] synthase (n-C12:1) | Cis-dec-3-enoyl-[acyl-carrier protein] (n-C10:1) + H+ + Malonyl-[acyl-carrier protein] => 3-oxo-cis-dodec-5-enoyl-[acyl-carrier protein] + Acyl carrier protein + CO2 | cytosol | 2.3.1.41 | ECP_2362 | -
3-oxoacyl-[acyl-carrier-protein] reductase (n-C12:1) | 3-oxo-cis-dodec-5-enoyl-[acyl-carrier protein] + H+ + Nicotinamide adenine dinucleotide phosphate - reduced => (R)-3-hydroxy-cis-dodec-5-enoyl-[acyl-carrier protein] + Nicotinamide adenine dinucleotide phosphate | cytosol | 1.1.1.100 | ECP_1085 | -
3-hydroxyacyl-[acyl-carrier-protein] dehydratase (n-C12:1) | (R)-3-hydroxy-cis-dodec-5-enoyl-[acyl-carrier protein] => H2O + Trans-3-cis-5-dodecenoyl-[acyl-carrier protein] | cytosol | 4.2.1.61 | ECP_0188 or ECP_0959 | -
Enoyl-[acyl-carrier-protein] reductase (NADH) (n-C12:1) | H+ + Nicotinamide adenine dinucleotide - reduced + Trans-3-cis-5-dodecenoyl-[acyl-carrier protein] => Cis-dodec-5-enoyl-[acyl-carrier protein] (n-C12:1) + Nicotinamide adenine dinucleotide | cytosol | 1.3.1.9 | ECP_1342 | -
3-oxoacyl-[acyl-carrier-protein] synthase (n-C14:1) | Cis-dodec-5-enoyl-[acyl-carrier protein] (n-C12:1) + H+ + Malonyl-[acyl-carrier protein] => 3-oxo-cis-myristol-7-eoyl-[acyl-carrier protein] + Acyl carrier protein + CO2 | cytosol | 2.3.1.41 | ECP_2362 | -
3-oxoacyl-[acyl-carrier-protein] reductase (n-C14:1) | 3-oxo-cis-myristol-7-eoyl-[acyl-carrier protein] + H+ + Nicotinamide adenine dinucleotide phosphate - reduced => (R)-3-hydroxy-cis-myristol-7-eoyl-[acyl-carrier protein] + Nicotinamide adenine dinucleotide phosphate | cytosol | 1.1.1.100 | ECP_1085 | -
3-hydroxyacyl-[acyl-carrier-protein] dehydratase (n-C14:1) | (R)-3-hydroxy-cis-myristol-7-eoyl-[acyl-carrier protein] => H2O + Trans-3-cis-7-myristoleoyl-[acyl-carrier protein] | cytosol | 4.2.1.61 | ECP_0959 or ECP_0188 | -
Enoyl-[acyl-carrier-protein] reductase (NADH) (n-C14:1) | H+ + Nicotinamide adenine dinucleotide - reduced + Trans-3-cis-7-myristoleoyl-[acyl-carrier protein] => Nicotinamide adenine dinucleotide + Cis-tetradec-7-enoyl-[acyl-carrier protein] (n-C14:1) | cytosol | 1.3.1.9 | ECP_1342 | -
Enoyl-[acyl-carrier-protein] reductase (NADPH) (n-C14:1) | H+ + Nicotinamide adenine dinucleotide phosphate - reduced + Trans-3-cis-7-myristoleoyl-[acyl-carrier protein] => Nicotinamide adenine dinucleotide phosphate + Cis-tetradec-7-enoyl-[acyl-carrier protein] (n-C14:1) | cytosol | 1.3.1.10 | ECP_1342 | -
Enoyl-[acyl-carrier-protein] reductase (NADPH) (n-C12:1) | H+ + Nicotinamide adenine dinucleotide phosphate - reduced + Trans-3-cis-5-dodecenoyl-[acyl-carrier protein] => Cis-dodec-5-enoyl-[acyl-carrier protein] (n-C12:1) + Nicotinamide adenine dinucleotide phosphate | cytosol | 1.3.1.10 | ECP_1342 | -
Enoyl-[acyl-carrier-protein] reductase (NADPH) (n-C8:0) | H+ + Nicotinamide adenine dinucleotide phosphate - reduced + Trans-Oct-2-enoyl-[acyl-carrier protein] => Nicotinamide adenine dinucleotide phosphate + Octanoyl-ACP (n-C8:0ACP) | cytosol | 2.3.1.86 | ECP_1342 | -
Enoyl-[acyl-carrier-protein] reductase (NADPH) (n-C6:0) | H+ + Nicotinamide adenine dinucleotide phosphate - reduced + Trans-Hex-2-enoyl-[acyl-carrier protein] => Hexanoyl-ACP (n-C6:0ACP) + Nicotinamide adenine dinucleotide phosphate | cytosol | 2.3.1.86 | ECP_1342 | -
Enoyl-[acyl-carrier-protein] reductase (NADPH) (n-C4:0) | But-2-enoyl-[acyl-carrier protein] + H+ + Nicotinamide adenine dinucleotide phosphate - reduced => Butyryl-ACP (n-C4:0ACP) + Nicotinamide adenine dinucleotide phosphate | cytosol | 2.3.1.86 | ECP_1342 | -
D-alanine-D-alanine ligase (reversible) | 2 D-Alanine + ATP <=> ADP + D-Alanyl-D-alanine + H+ + Phosphate | cytosol | 6.3.2.4 | ECP_0440 or ECP_0094 | -
UDP-N-acetylmuramoyl-L-alanyl-D-glutamyl-meso-2,6-diaminopimeloyl-D-alanyl-D-alanine synthetase | D-Alanyl-D-alanine + ATP + UDP-N-acetylmuramoyl-L-alanyl-D-gamma-glutamyl-meso-2,6-diaminopimelate => ADP + H+ + Phosphate + UDP-N-acetylmuramoyl-L-alanyl-D-glutamyl-meso-2,6-diaminopimeloyl-D-alanyl-D-alanine | cytosol | 6.3.2.10 | ECP_0088 | -
Phospho-N-acetylmuramoyl-pentapeptide-transferase (meso-2,6-diaminopimelate) | Undecaprenyl phosphate + UDP-N-acetylmuramoyl-L-alanyl-D-glutamyl-meso-2,6-diaminopimeloyl-D-alanyl-D-alanine => Undecaprenyl-diphospho-N-acetylmuramoyl-L-alanyl-D-glutamyl-meso-2,6-diaminopimeloyl-D-alanyl-D-alanine + UMP | cytosol | 2.7.8.13 | ECP_0089 | -
UDP-N-acetylglucosamine-N-acetylmuramyl-(pentapeptide)pyrophosphoryl-undecaprenol N-acetylglucosamine transferase | UDP-N-acetyl-D-glucosamine + Undecaprenyl-diphospho-N-acetylmuramoyl-L-alanyl-D-glutamyl-meso-2,6-diaminopimeloyl-D-alanyl-D-alanine => H+ + Undecaprenyl-diphospho-N-acetylmuramoyl-(N-acetylglucosamine)-L-ala-D-glu-meso-2,6-diaminopimeloyl-D-ala-D-ala + UDP | cytosol | 2.4.1.227 | ECP_0092 | -
Fatty-acid-CoA ligase (octanoate transport via vectoral Co-A coupling) | ATP [cytosol] + Coenzyme A [cytosol] + H+ [periplasm] + Octanoate (n-C8:0) [periplasm] => AMP [cytosol] + H+ [cytosol] + Octanoyl-CoA (n-C8:0CoA) [cytosol] + Diphosphate [cytosol] | several | - | ECP_1748 or ECP_1648 | -
Fatty-acid-CoA thioesterase (octanoate) | H2O + Octanoyl-CoA (n-C8:0CoA) => Coenzyme A + H+ + Octanoate (n-C8:0) | cytosol | - | ECP_0513 | -
Ethanolamine ammonia-lyase | Ethanolamine => Acetaldehyde + Ammonium | cytosol | 4.3.1.7 | ECP_2461 and ECP_2462 | -
Fatty-acid-CoA ligase (decanoate transport via vectoral Co-A coupling) | ATP [cytosol] + Coenzyme A [cytosol] + Decanoate (n-C10:0) [periplasm] + H+ [periplasm] => AMP [cytosol] + Decanoyl-CoA (n-C10:0CoA) [cytosol] + H+ [cytosol] + Diphosphate [cytosol] | several | - | ECP_1748 or ECP_1648 | -
Fatty-acid-CoA thioesterase (decanoate) | Decanoyl-CoA (n-C10:0CoA) + H2O => Coenzyme A + Decanoate (n-C10:0) + H+ | cytosol | 3.1.2.2 | ECP_0513 | -
Fatty-acid-CoA ligase (dodecanoate transport via vectoral Co-A coupling) | ATP [cytosol] + Coenzyme A [cytosol] + Dodecanoate (n-C12:0) [periplasm] + H+ [periplasm] => AMP [cytosol] + Dodecanoyl-CoA (n-C12:0CoA) [cytosol] + H+ [cytosol] + Diphosphate [cytosol] | several | - | ECP_1648 or ECP_1748 | -
Fatty-acid-CoA thioesterase (dodecanoate) | Dodecanoyl-CoA (n-C12:0CoA) + H2O => Coenzyme A + Dodecanoate (n-C12:0) + H+ | cytosol | 3.1.2.2 | ECP_0513 | -
Fatty-acid-CoA ligase (tetradecanoate transport via vectoral Co-A coupling) | ATP [cytosol] + Coenzyme A [cytosol] + H+ [periplasm] + Tetradecanoate (n-C14:0) [periplasm] => AMP [cytosol] + H+ [cytosol] + Diphosphate [cytosol] + Tetradecanoyl-CoA (n-C14:0CoA) [cytosol] | several | - | ECP_1648 or ECP_1748 | -
Fatty-acid-CoA thioesterase (tetradecanoate) | H2O + Tetradecanoyl-CoA (n-C14:0CoA) => Coenzyme A + H+ + Tetradecanoate (n-C14:0) | cytosol | 3.1.2.2 | ECP_0513 | -
Fatty-acid-CoA ligase (tetradecenoate transport via vectoral Co-A coupling) | ATP [cytosol] + Coenzyme A [cytosol] + H+ [periplasm] + Tetradecenoate (n-C14:1) [periplasm] => AMP [cytosol] + H+ [cytosol] + Diphosphate [cytosol] + Tetradecenoyl-CoA (n-C14:1CoA) [cytosol] | several | - | ECP_1648 or ECP_1748 | -
Fatty-acid-CoA thioesterase (tetradecenoate) | H2O + Tetradecenoyl-CoA (n-C14:1CoA) => Coenzyme A + H+ + Tetradecenoate (n-C14:1) | cytosol | - | ECP_0513 | -
Fatty-acid-CoA ligase (hexadecanoate transport via vectoral Co-A coupling) | ATP [cytosol] + Coenzyme A [cytosol] + H+ [periplasm] + Hexadecanoate (n-C16:0) [periplasm] => AMP [cytosol] + H+ [cytosol] + Palmitoyl-CoA (n-C16:0CoA) [cytosol] + Diphosphate [cytosol] | several | - | ECP_1648 or ECP_1748 | -
Fatty-acid-CoA thioesterase (hexadecanoate) | H2O + Palmitoyl-CoA (n-C16:0CoA) => Coenzyme A + H+ + Hexadecanoate (n-C16:0) | cytosol | 3.1.2.22, 3.1.2.2 | ECP_0513 | -
Fatty-acid-CoA ligase (hexadecenoate transport via vectoral Co-A coupling) | ATP [cytosol] + Coenzyme A [cytosol] + H+ [periplasm] + Hexadecenoate (n-C16:1) [periplasm] => AMP [cytosol] + H+ [cytosol] + Hexadecenoyl-CoA (n-C16:1CoA) [cytosol] + Diphosphate [cytosol] | several | - | ECP_1748 or ECP_1648 | -
Fatty-acid-CoA thioesterase (hexadecenoate) | H2O + Hexadecenoyl-CoA (n-C16:1CoA) => Coenzyme A + H+ + Hexadecenoate (n-C16:1) | cytosol | - | ECP_0513 | -
Fatty-acid-CoA ligase (octadecanoate transport via vectoral Co-A coupling) | ATP [cytosol] + Coenzyme A [cytosol] + H+ [periplasm] + Octadecanoate (n-C18:0) [periplasm] => AMP [cytosol] + H+ [cytosol] + Diphosphate [cytosol] + Stearoyl-CoA (n-C18:0CoA) [cytosol] | several | - | ECP_1648 or ECP_1748 | -
Fatty-acid-CoA thioesterase (octadecanoate) | H2O + Stearoyl-CoA (n-C18:0CoA) => Coenzyme A + H+ + Octadecanoate (n-C18:0) | cytosol | 3.1.2.2 | ECP_0513 | -
Fatty-acid-CoA ligase (octadecenoate transport via vectoral Co-A coupling) | ATP [cytosol] + Coenzyme A [cytosol] + H+ [periplasm] + Octadecenoate (n-C18:1) [periplasm] => AMP [cytosol] + H+ [cytosol] + Octadecenoyl-CoA (n-C18:1CoA) [cytosol] + Diphosphate [cytosol] | several | - | ECP_1748 or ECP_1648 | -
Fatty-acid-CoA thioesterase (octadecenoate) | H2O + Octadecenoyl-CoA (n-C18:1CoA) => Coenzyme A + H+ + Octadecenoate (n-C18:1) | cytosol | - | ECP_0513 | -
Glucosamine-1-phosphate N-acetyltransferase | Acetyl-CoA + D-Glucosamine 1-phosphate => N-Acetyl-D-glucosamine 1-phosphate + Coenzyme A + H+ | cytosol | 2.3.1.4, 2.3.1.157 | ECP_3929 | -
UDP-N-acetylglucosamine diphosphorylase | N-Acetyl-D-glucosamine 1-phosphate + H+ + UTP => Diphosphate + UDP-N-acetyl-D-glucosamine | cytosol | 2.7.7.23 | ECP_3929 | -
UDP-N-acetylglucosamine:undecaprenylphosphate N-acetylglucosamine -1-phosphate transferase | UDP-N-acetyl-D-glucosamine + Undecaprenyl phosphate => UMP + Undecaprenyl diphospho N-acetyl-glucosamine | cytosol | - | ECP_3975 | -
UDP-N-acetyl-D-mannosaminuronic acid transferase | UDP-N-acetyl-D-mannosaminouronate + Undecaprenyl diphospho N-acetyl-glucosamine => H+ + UDP + Undecaprenyl-diphospho-N-acetylglucosamine-N-acetylmannosaminuronate | cytosol | 2.4.1.180 | ECP_3986 | -
DTDP-N-4-acetamido-4,6-dideoxy-D-galactose transferase | DTDP-4-acetamido-4,6-dideoxy-D-galactose + Undecaprenyl-diphospho-N-acetylglucosamine-N-acetylmannosaminuronate => DTDP + H+ + Undecaprenyl-diphospho N-acetylglucosamine-N-acetylmannosaminuronate-N-acetamido-4,6-dideoxy-D-galactose | cytosol | 2.4.1.325 | ECP_3984 | -
UDP-N-acetylglucosamine 2-epimerase | UDP-N-acetyl-D-glucosamine <=> UDP-N-acetyl-D-mannosamine | cytosol | 5.1.3.14 | ECP_3977 | -
UDP-N-acetyl-D-mannosamine oxidoreductase | H2O + 2 Nicotinamide adenine dinucleotide + UDP-N-acetyl-D-mannosamine => 3 H+ + 2 Nicotinamide adenine dinucleotide - reduced + UDP-N-acetyl-D-mannosaminouronate | cytosol | 1.1.1.336 | ECP_3978 | -
UDP-N-acetylglucosamine 1-carboxyvinyltransferase | Phosphoenolpyruvate + UDP-N-acetyl-D-glucosamine => Phosphate + UDP-N-acetyl-3-O-(1-carboxyvinyl)-D-glucosamine | cytosol | 2.5.1.7 | ECP_3276 | -
UDP-N-acetylenolpyruvoylglucosamine reductase | H+ + Nicotinamide adenine dinucleotide phosphate - reduced + UDP-N-acetyl-3-O-(1-carboxyvinyl)-D-glucosamine => Nicotinamide adenine dinucleotide phosphate + UDP-N-acetylmuramate | cytosol | 1.3.1.98 | ECP_4186 | -
UDP-N-acetylmuramoyl-L-alanine synthetase | L-Alanine + ATP + UDP-N-acetylmuramate => ADP + H+ + Phosphate + UDP-N-acetylmuramoyl-L-alanine | cytosol | 6.3.2.8 | ECP_0093 | -
UDP-N-acetylmuramoyl-L-alanyl-D-glutamate synthetase | ATP + D-Glutamate + UDP-N-acetylmuramoyl-L-alanine => ADP + H+ + Phosphate + UDP-N-acetylmuramoyl-L-alanyl-D-glutamate | cytosol | 6.3.2.9 | ECP_0090 | -
UDP-N-acetylmuramoyl-L-alanyl-D-glutamyl-meso-2,6-diaminopimelate synthetase | Meso-2,6-Diaminoheptanedioate + ATP + UDP-N-acetylmuramoyl-L-alanyl-D-glutamate => ADP + H+ + Phosphate + UDP-N-acetylmuramoyl-L-alanyl-D-gamma-glutamyl-meso-2,6-diaminopimelate | cytosol | 6.3.2.13 | ECP_0087 | -
Glucose-1-phosphate thymidylyltransferase | DTTP + D-Glucose 1-phosphate + H+ => DTDPglucose + Diphosphate | cytosol | 2.7.7.24 | ECP_3980 | -
DTDPglucose 4,6-dehydratase | DTDPglucose => DTDP-4-dehydro-6-deoxy-D-glucose + H2O | cytosol | 4.2.1.46 | ECP_3979 | -
DTDP-4-amino-4,6-dideoxy-D-glucose transaminase | DTDP-4-dehydro-6-deoxy-D-glucose + L-Glutamate => 2-Oxoglutarate + DTDP-4-amino-4,6-dideoxy-D-galactose | cytosol | 2.6.1.59 | ECP_3982 | -
DTDP-4-amino-4,6-dideoxy-D-glucose acetyltransferase | Acetyl-CoA + DTDP-4-amino-4,6-dideoxy-D-galactose => Coenzyme A + DTDP-4-acetamido-4,6-dideoxy-D-galactose + H+ | cytosol | 2.3.1.210 | ECP_3981 | -
Fatty-acid-CoA ligase (hexanoate transport via vectoral Co-A coupling) | ATP [cytosol] + Coenzyme A [cytosol] + H+ [periplasm] + Hexanoate (n-C6:0) [periplasm] => AMP [cytosol] + H+ [cytosol] + Hexanoyl-CoA (n-C6:0CoA) [cytosol] + Diphosphate [cytosol] | several | - | ECP_1748 or ECP_1648 | -
Fatty-acid-CoA thioesterase (hexanoate) | H2O + Hexanoyl-CoA (n-C6:0CoA) => Coenzyme A + H+ + Hexanoate (n-C6:0) | cytosol | - | ECP_0513 | -
Glutamine-fructose-6-phosphate transaminase | D-Fructose 6-phosphate + L-Glutamine => D-Glucosamine 6-phosphate + L-Glutamate | cytosol | 2.6.1.16 | ECP_3928 | -
Phosphoglucosamine mutase | D-Glucosamine 1-phosphate <=> D-Glucosamine 6-phosphate | cytosol | 5.4.2.10 | ECP_3263 | -
Glutamate racemase | D-Glutamate <=> L-Glutamate | cytosol | 5.1.1.3 | ECP_4184 | -
UTP-glucose-1-phosphate uridylyltransferase (irreversible) | D-Glucose 1-phosphate + H+ + UTP => Diphosphate + UDPglucose | cytosol | 2.7.7.9, 2.7.7.64 | ECP_1283 | -
UDPglucose 6-dehydrogenase | H2O + 2 Nicotinamide adenine dinucleotide + UDPglucose => 3 H+ + 2 Nicotinamide adenine dinucleotide - reduced + UDP-D-glucuronate | cytosol | 1.1.1.22 | ECP_2071 | -
Myo-inositol 1-phosphatase | H2O + 1D-myo-Inositol 1-phosphate => Myo-Inositol + Phosphate | cytosol | 3.1.3.25 | ECP_2538 | -
Undecaprenyl-diphosphatase | H2O + Undecaprenyl diphosphate => H+ + Phosphate + Undecaprenyl phosphate | cytosol | - | ECP_0855 or ECP_1331 or ECP_3147 | -
Undecaprenyl phosphate 4-amino-4-deoxy L-arabinose synthase | Undecaprenyl phosphate + Uridine 5''-diphospho-{beta}-4-deoxy-4-amino-L-arabinose => Undecaprenyl phosphate-4-amino-4-deoxy-L-arabinose + UDP | cytosol | - | ECP_2297 | -
Undecaprenyl-diphosphatase (periplasm) | H2O + Undecaprenyl diphosphate => H+ + Phosphate + Undecaprenyl phosphate | periplasm | - | ECP_1331 or ECP_3147 or ECP_0855 | -
GDP-4-dehydro-6-deoxy-D-mannose epimerase | GDP-4-dehydro-6-deoxy-D-mannose => GDP-4-oxo-L-fucose | cytosol | 5 | ECP_2092 | -
GDP-4-oxo-L-fucose reductase | GDP-4-oxo-L-fucose + H+ + Nicotinamide adenine dinucleotide phosphate - reduced => GDP-L-fucose + Nicotinamide adenine dinucleotide phosphate | cytosol | 1.1.1.271 | ECP_2092 | -
GDP-mannose mannosyl hydrolase | GDP-D-mannose + H2O => GDP + H+ + D-Mannose | cytosol | - | ECP_2091 | -
GDP-mannose phyrophosphatase | GDP-D-mannose + H2O => GMP + 2 H+ + D-Mannose 1-phosphate | cytosol | 3.6.1.-, 3.6.1.21 | ECP_2479 | -
Mannose-1-phosphate guanylyltransferase (GDP) | GDP + H+ + D-Mannose 1-phosphate => GDP-D-mannose + Phosphate | cytosol | 2.7.7.22 | ECP_2089 | -
GDP-D-mannose dehydratase | GDP-D-mannose => GDP-4-dehydro-6-deoxy-D-mannose + H2O | cytosol | 4.2.1.47 | ECP_2093 | -